# sarcosine oxidase, subunit delta
KEGG ortholog K00304
Symbol: soxD
EC: 1.5.3.24, 1.5.3.1

Reactions catalysed
  Sarcosine + H2O + Oxygen <=> Glycine + Formaldehyde + Hydrogen peroxide (R00610)
  Sarcosine + Tetrahydrofolate + Oxygen <=> Glycine + 5,10-Methylenetetrahydrofolate + Hydrogen peroxide (R12967)

Pathways
  Glycine, serine and threonine metabolism (map00260)
  Metabolic pathways (map01100)

Modules
  Betaine degradation, bacteria, betaine => pyruvate (M00975)

Functional classification
  Enzymes > 1. Oxidoreductases > 1.5  Acting on the CH-NH group of donors > 1.5.3  With oxygen as acceptor > 1.5.3.1  sarcosine oxidase (formaldehyde-forming)
  Enzymes > 1. Oxidoreductases > 1.5  Acting on the CH-NH group of donors > 1.5.3  With oxygen as acceptor > 1.5.3.24  sarcosine oxidase (5,10-methylenetetrahydrofolate-forming)

Genes in model organisms
  Pseudomonas aeruginosa PAO1: soxD

Cross-references
  COG: COG4311
  GO: 0008115

References
  Chlumsky LJ et al. Sequence analysis of sarcosine oxidase and nearby genes reveals homologies with key enzymes of folate one-carbon metabolism. J Biol Chem 270:18252-9 (1995) PMID:7543100
  Eschenbrenner M et al. Organization of the multiple coenzymes and subunits and role of the covalent flavin link in the complex heterotetrameric sarcosine oxidase. Biochemistry 40:5352-67 (2001) doi:10.1021/bi010101p
